Procaine
organism not stated, Comparative Toxicogenomics Database, MeSH D011343

Interactions in context:
- Procaine inhibits the reaction [Cromakalim results in decreased susceptibility to OXT protein] (PMID 2444298)

Effects on cell and tissue processes:
- Procaine results in decreased leukocyte chemotaxis, in Macrophages (PMID 15032623)
- Procaine results in decreased leukocyte chemotaxis, in Neutrophils (PMID 15032623)
- Procaine results in decreased macrophage activation, in Macrophages (PMID 15032623)
- Procaine results in decreased neutrophil activation, in Neutrophils (PMID 15032623)
